POLR1D
Organism: Homo sapiens

Complexes listed under this subunit:
- DNA-directed RNA polymerase I complex: POLR1C, POLR1G, POLR1A, POLR1D, POLR1B [Compleat; PMID 9540830]